Meta-analysis of gene signatures and key pathways indicates suppression of JNK pathway as a regulator of chemo-resistance in AML
Meta-analysis of gene signatures and key pathways indicates suppression of JNK pathway as a regulator of chemo-resistance in AML. Parastoo Modarres, et al. Sci Rep. 2021;11:12485. PMC8203646, F8

A schematic interplay of signaling pathways that influence/associate with AML drug resistance. The various molecular signaling pathways may very intricately involve in development of chemo-resistance including: neurotrophin signaling pathway, cAMP signaling pathway, TLR signaling pathway and estrogen receptor signaling pathways. JUN, AKT3, ARAP3, SORT1, GABBR1, and PELI2 are deregulated genes contributed to AML drug resistance. In AML cells under treatment, concurrent up-regulation of AKT3 and down-regulation of Jun, downstream of all pathways, suppress apoptosis-induced JNK. JNK signaling is one of the deaths responses downstream of these pathways. Therefore, failure in JNK activation could be one of the main causes of chemo-resistance in AML. Up-regulation of AKT3 in PI3K/AKT signaling cascade induces expression of genes involved in cell survival, cell proliferation and angiogenesis. Also, down-regulation of Jun leads to decreased expression of pro-apoptotic genes. Participation of ARAP3 as well as AKT3 in angiogenesis can intensify resistance to chemotherapy. In neurotrophin signaling pathway, the high contribution of SORT1 with Trk receptors may have an oncogenic effect for AML cells and can promote cell survival. Downstream of TLR signaling pathway, PELI2 can activate inflammasome complex through concurrent of ubiquitination of two parallel targets, NLRP3 and IRAK1. The IRAK1 inactivation leads to the release of IL-1β and IL-18 through activation of inflammasome. IL-1β and IL-18 activation may be a distinct plausible important mechanism by which PELI2 was involved in emergence of drug resistance. The Figure was created using BioRender (https://biorender.com/).

Possible Homo sapiens genes, matched automatically to the figure's text: PELI2, NLRP3, IL1B, IL18, PDK1, ARAP3
